cellotriose glucohydrolase
KEGG reaction R01444

[Equation]
Cellotriose + H2O <=> Cellobiose + D-Glucose

[Compounds]
* H2O (C00001, H2O)
* D-Glucose (C00031, C6H12O6)
* Cellobiose (C00185, C12H22O11)
* Cellotriose (C06219, C18H32O16)

[Substrate-product pairs]
* D-Glucose / Cellotriose (RC00049)
* Cellobiose / Cellotriose (RC00049)

[Enzymes]
* glucan 1,4-beta-glucosidase (EC 3.2.1.74)

[Comment]
* Same as: R06105
